SNRNP27
Organism: Homo sapiens
Identifier: Q8WVK2
Protein name: U4/U6.U5 small nuclear ribonucleoprotein 27 kDa protein

Regulation collected from pathway and interaction resources:
ATM (Serine-protein kinase ATM) acts on SNRNP27 [SPIKE; PMID 17525332]
FOXP3 (Forkhead box protein P3) regulates transcription of SNRNP27 [HTRIdb; PMID 20554955]
STAT1 (Signal transducer and activator of transcription 1-alpha/beta) induces transcription of SNRNP27 [DoRothEA-A, HOCOMOCO, JASPAR, ORegAnno, PAZAR, DoRothEA confidence A; PMID 22951020]
Binding partners, no direction known: SRPK2 [HINT, IntAct, Lit-BM-17; PMID 23602568, 34133714, 22365833, 25416956]

Intercellular roles and location: intracellular